Organism: Homo sapiens

Regulation collected from pathway and interaction resources:
1. PRKG2 (cGMP-dependent protein kinase 2) inhibits [this gene product] [PhosphoSite, SIGNOR, iPTMnet; PMID 25900831, 29970364, 31439665, 31759247]
2. ATM (Serine-protein kinase ATM) acts on [this gene product] [SPIKE; PMID 17525332]
3. PRKAA1+PRKAA2+PRKAB1+PRKAB2+PRKAG1+PRKAG2+PRKAG3 complex activates [this gene product] [SIGNOR; PMID 37922764]
4. SP1 (Transcription factor Sp1) induces transcription of [this gene product] [ExTRI, GOA, NTNU.Curated; PMID 16230075, 21659522, 22244329, 22360859]
5. FOXP3 (Forkhead box protein P3) regulates transcription of [this gene product] [HTRIdb; PMID 20554955]
6. NR1H4 (Bile acid receptor) induces transcription of [this gene product] [ExTRI, NTNU.Curated; PMID 19418582]
7. Transcription factors without a cited paper, each regulates transcription of [this gene product]: E2F4 [PAZAR, RegNetwork, TRED, DoRothEA confidence A]
8. Phosphorylation at Ser346 by PRKAG2 [SIGNOR; PMID 37922764]; PRKAG1 [SIGNOR; PMID 37922764]; PRKAG3 [SIGNOR; PMID 37922764]; PRKAA1 [SIGNOR; PMID 37922764]; PRKAB1 [SIGNOR; PMID 37922764]; PRKAB2 [SIGNOR; PMID 37922764]; PRKAA2 [SIGNOR; PMID 37922764]
9. Phosphorylation at Thr355 by PRKAG2 [SIGNOR; PMID 37922764]; PRKAG1 [SIGNOR; PMID 37922764]; PRKAG3 [SIGNOR; PMID 37922764]; PRKAA1 [SIGNOR; PMID 37922764]; PRKAB1 [SIGNOR; PMID 37922764]; PRKAB2 [SIGNOR; PMID 37922764]; PRKAA2 [SIGNOR; PMID 37922764]
10. Phosphorylation at Ser377 by PRKG2 [PhosphoSite, SIGNOR; PMID 25900831]
11. Binding partners, no direction known: [this gene product] [HINT, HPRD, HuRI, IntAct; PMID 19019829, 28106980, 31160338, 32434918, 16189514, 25416956, 32296183]

Intercellular roles and location: intracellular, receptor

Target: CTH
Identifier: P32929
Protein name: Cystathionine gamma-lyase